A KEGG ortholog group

[Pathways]
* RNA polymerase (map03020)

[Functional classification]
* KEGG Orthology (KO) > Brite Hierarchies > Protein families: genetic information processing > Transcription machinery
* Enzymes > 2. Transferases > 2.7  Transferring phosphorus-containing groups > 2.7.7  Nucleotidyltransferases > 2.7.7.6  DNA-directed RNA polymerase
* Transcription machinery > Prokaryotic type > Archaeal type > RNA polymerase > Core subunits
* RNA polymerases [br01611.html] > RNA polymerases in prokaryotes and eukaryotes

This ortholog is DNA-directed RNA polymerase subunit L.
KEGG ortholog K03056
Symbol: rpoL
EC: 2.7.7.6

[Cross-references]
* COG: COG1761
* GO: 0003899

[References]
* Hirata A and Murakami KS. Archaeal RNA polymerase. Curr Opin Struct Biol 19:724-31 (2009) doi:10.1016/j.sbi.2009.10.006
